Ligand: PF-03654746
Type: synthetic organic

Targets:
H3 receptor [HRH3] (antagonist; pKi 8.6; human; PMID 21928839)
H3 receptor [Hrh3] (antagonist; pKi 7.4; mouse; PMID 21928839)